Organism: Homo sapiens

Ligands in cell-cell communication lists:
KIR3DL1 (Killer cell immunoglobulin-like receptor 3DL1): listed by Cellinker (via LIANA)

Receptor: TREML1
Protein name: Trem-like transcript 1 protein